probable oxidoreductase (PA5181)

Organism: Pseudomonas aeruginosa PAO1
Location: Cytoplasmic
General function: oxidation-reduction process
Specific function: oxidoreductase activity, 4 iron, 4 sulfur cluster binding, formate dehydrogenase (NAD+) activity, molybdenum ion binding

Gene Ontology
Function: oxidoreductase activity; 4 iron, 4 sulfur cluster binding; formate dehydrogenase (NAD+) activity; molybdenum ion binding
Process: oxidation-reduction process